Pathway: photosynthesis
Organism: Imperata cylindrica (Cogon grass)

Class: Energy metabolism

Member: Ferredoxin--NADP reductase, chloroplastic, UniProt P84210, EC 1.18.1.2
  2 reduced [2Fe-2S]-[ferredoxin] + NADP(+) + H(+) = 2 oxidized [2Fe-2S]-[ferredoxin] + NADPH [RHEA:20125]
  Cofactors: FAD
  Location: Plastid, chloroplast stroma. Plastid, chloroplast thylakoid membrane; Peripheral membrane protein; Stromal side
  Function: May play a key role in regulating the relative amounts of cyclic and non-cyclic electron flow to meet the demands of the plant for ATP and reducing power.
